# GCN4 regulon (part 3 of 13)

Organism: Saccharomyces cerevisiae S288c
Source: YEASTRACT+
Targets: 6617 genes: 1210 with DNA binding evidence, 6584 with expression evidence, 1177 with both
Sign: positive means that the factor raises the gene's expression

GRX6, RPT2, PTC1, MCD1, RMD1, YRB1, RAD57, SNQ2, DAS2, FAL1, NSI1, VPS54, EHD3, KRS1, NRG1, VMS1, DBF4, CDC34, EMC10, MAK21, LCB2, RPS13, IPT1, RAD55, SHU2,
PET100, VPS41, RRP8, ILT1, RLI1, TVP15, ARX1, FOB1, APC4, TRM1, MRX16, YCF1, RGP1, MTQ2, SAN1, MKC7, CTH1, GIR2, ENT5, CWC15, TRM82, SEC5, CDC37, HSP42, ATC1,
RVB1, MSS116, REF2, RKM2, MSS4, YDR209C, AHA1, PRP42, SNU56, MET32, CTA1, RKM4, HSP78, DIN7, PEX10, RRP45, SRP101, DPL1, ATP5, BFR2, CFT1, RSC3, HNT2, PFU1, GIC2,
SSF2, MCM21, SWA2, ASP1, MRPL35, UTP4, YCG1, GPI8, RQC1, MSN5, MRX8, YDR340W, BCP1, TFC6, ESC2, ESF1, DXO1, CTS2, VPS74, ATP17, RGA2, CIN10, SXM1, UTP5, RRP17,
RPL12B, ARO80, RPN9, BNA7, TIF35, RPS17B, KRE28, YDR541C, YDR543C, PCM1, RPL12A, RML2, UTR2, HYP2, SNU13, VAC8, YEA6, YEA4, NUG1, BIM1, YAT2, EDC2, GLN3, ERG28, TPA1,
MOT2, RPS24A, UTP7, PRS2, UBC6, SSA4, FLO8, KAP123, BOI2, SPR6, RPL23B, GLO3, LCP5, RPS26B, GLC7, COX15, SCC4, PEA2, UBP3, BEM2, COG3, CCA1, RAD24, GRX4, YER189W,
YFL066C, YFL063W, COS4, SWP82, EMP47, RGD2, LAM5, FET5, TUB2, MOB2, MIL1, GYP8, BST1, EPL1, MDJ1, IES1, SMC1, VTC2, SPB4, LOC1, FAR7, GCN20, UBP6, IOC3, ROG3,
CDC14, RPL2A, IRC5, KEG1, MRX20, RAI1, CSE1, YGL230C, VRG4, EDC1, SKI8, YPT32, SPT16, YIP4, GCN1, COX4, GTS1, TOS3, SUA5, PMR1, CUP2, YRB30, YIP5, YGL159W, CDC43,
LYS5, RPL9A, GPI10, YGL140C, FLC3, MRM2, RPL1B, CEG1, RSM23, PRP43, NSA1, CUE3, RMD9, YGK1, LSG1, SRM1, VPS45, DBP3, HNM1, NPY1, SGF73, YBP2, GEP7, SDS23, ERV14,
PRM8, RNA15, YGL039W, HOP2, CKB1, ERG4, PMA1, COG7, ERG26, SWC4, CUL3, ECT1, SEC9, SNU71, EAT1, YGR017W, THG1, MSP1, POP6, TIM21, ACB1, ORM1, KSS1, TAM41, TFC4,
UFD1, YGR050C, MCO32, YGR054W, MUP1, RSC1, PEF1, ERG25, COX18, YGR064W, ROM1, YGR073C, SMD1, PRP38, PEX8, PAC10, RPL11B, NNF2, PRP31, DRN1, RRP46, MDR1, NOP7, YGR117C, RPS23A,
NUP57, PPT1, VSB1, YGR127W, PHB1, PEX4, TPO2, BTN2, ENP2, PTI1, MTR3, GTR2, TRS65, PEX35, YIP1, RBG2, ERG1, ATF2, OKP1, YGR182C, YGR210C, CRM1, SMI1, SDA1, PXR1,
UPA1, ERV29, ZUO1, MAL11, COS6, DFP4, EFM1, MUP3, OCA5, RIM101, YHL017W, OTU2, PRS3, LAG1, TCD1, ERG11, YSC83, YHR020W, VMA16, PIH1, BRL1, PUT2, MSC7, SRB2, YHK8,
SMF2, COX6, CIC1, CUP1-1, YHR054C, CUP1-2, RSC30, GIC1, PAN5, RRP3, SSF1, DYS1, RRP4, TRM5, ERG7, LRP1, KSP1, IPI1, NAM8, RTC3, SBE22, CDC12, UBA4, ORC6, SET1,
CIA2, EPT1, NDT80, YHS7, YHR130C, NSG1, RPL42B, IMP3, SKG6, MTC6, PRP8, DBP8, NMD3, SVP26, GPI16, MDM31, UTP9, RIX1, AIM46, PPX1, SMN1, MNL1, PHO12, YHR217C, YIL175W,
PAN6, RRT14, RHO3, PRM5, NUP159, POR2, HPM1, DPH1, FYV10, PRK1, UTP25, SDS3, THS1, RPS24B, CBR1, GVP36, SSM4, EMC5, RPB3, RPL2B, EPS1, IST3, PRI1, STS1, MRS1,
DAL1, MGA2, YJL213W, CBP1, NUC1, RCY1, ECM25, ELO1, RPS14B, RPS22A, QCR8, DAS1, RPA34, RPB4, NCA3, CCT7, LSB6, PET130, TPH3, YJL009W, CCT8, SYS1, OST1, AVT1, MRX12,
SUI2, GPI14, TAH11, CYC1, KCH1, CCT5, YJR098C, TDA4, JHD2, ATP2, MNS1, MCM22, YJR146W, BAT2, YJR149W, YKL225W, URA1, SAC1, TOR2, SPE1, PRS1, TPO5, KKQ8, TPK3, YKL162C,
SRP102, DBR1, AVT3, RPC25, LTV1, MRP8, CTK1, SHE2, RRN3, ABF1, UTP11, CUE2, MIF2, RRP14, SMY1, PSG1, YKL053W, ASK1, SFK1, ANR2, NFU1, TCD2, PAN3, MAK11, SPT23,
PRP40, MRT4, LAC1, BYE1, VPS1, PAP1, ECM9, YPT52, SET3, CAF4, YSR3, TRM2, CCP1, RPF2, OMA1, TGL4, PTR2, PCK1, MHT1, MMP1, YLL056C, AQY2, FRE6, FPS1, GRC3,
ISA1, HSP104, SSA2, YLL020C, KNS1, SOF1, LMO1, ORC3, SFI1, NOC3, CMS1, NSE1, PML1, YEH2, SNF7, RPL15A, RSC58, SMF3, YLR036C, RPS0B, EMA19, ERG3, PER33, LAM6, RPL10,
YLR076C, EMP70, SEN2, REX3, DCN1, ZRT2, ACF2, SEC10, CBF5, SKG3, PWP1, NOP56, SEC13, CPR6, YLR217W, MSC3, RSA3, UCC1, YLR225C, ADY4, ECM22, SSP120, SMD2, YLR287C, SFH1,
MID2, YLR339C, YLR358C, STE23, RPL31B, VPS36, COS3, ERO1, ERG13, TUB3, PML39, VPS9, YML096W, UTP14, YML082W, RPL6A, ERV41, SMA2, ORC1, GSF2, YML018C, PPZ1, MIX17, ERG5, ARP9,
ARA2, SEN15, RNA14, VPS20, MUB1, MGR3, RPL15B, DPI35, JLP2, ERG29, GID8, RPS16A, NDE1, SWP1, NUP53, YMR153C-A, RIM13, CEP3, RGM1, ERG2, ERG12, MGL2, EFR3, GAS3, GUA1,
RNA1, RNT1, YMR265C, GPI12, COS1, RPL18B, RFC3, MET2, NRD1, IPI3, RPL42A, YGP1, GIM3, RPC31, KRE33, SPC98, NOP15, MET4, AVT4, RPS7B, END3, EOS1, MLF3, RPL16B, SUN4,
AQR1, YDJ1, ARP5, SNI445, SIS1, SWM2, URK1, SMM1, SNF12, ZNG1, PPG1, AGA1, YNR048W, NOG2, YNR061C, PEX11, PSF3, NOP8, RTC1, TRM11, HRP1, RPL18A, YOL118C, MSN1, ZEO1,
YPQ1, THP1, YOL057W, PSK2, NOP12, YOL036W, OPI10, YAP7, MDM38, CMK2, UTP23, SGT2, STI1, DBP5, SGT1, CKA2, RPL3, YNG1, VPS5, GYP1, SKI7, ATX2, YVC1, ARF3, RKI1,
RAS1, OST2, PIN2, RPO31, RTC5, RIO1, EFT1, PDR5, PNS1, GET4, RPS30B, RPL33B, MET7, DGA1, ENV9, CLP1, HNT3, RPT4, GPN2, VPH1, YTM1, HEM4, RDL2, RAX1, SLY41,
YOR309C, NOP58, PDE2, PAU22, YPL245W, SRP68, HSP82, CET1, PRM4, NOP53, RPL33A, MKK2, KAP120, TFB2, YPL113C, DPC25, SSE1, RPS6A, YDC1, SEC16, MOT1, RPS9A, MFM1, MNN9, YFS1,
HTS1, TIF5, ARO7, ROX1, MRI1, GDH3, BDH2, CDC24, RBG1, CCR4, FUN30, NTG1, CYS3, SSA1, UIP3, KTD1, YAT1, BRN1, CDC27, NUP170, AST1, PRS4, SKT5, YEL1, PTC3,
COR1, FUI1, ERD2, MRPL16, APL3, YBL036C, YBL028C, RPL19B, RRN6, SCT1, RER2, OLA1, RKM3, CSG2, FAT1, PRP6, ORC2, YBR075W, RFC5, GWT1, EXO70, MTR4, SNX4, KAR2, HCA4,
BET4, VPS53, YCL075W, AAP1

Microarray analysis - WT vs TF Deletion (indirect evidence; Kleinschmidt 2005, PMID 15843968). Strain RH2656. Condition: Grown in liquid synthetic minimal medium (YNB) with arginine at 30°C overnight, diluted and cultivated to mid-log phase before isolation of total RNA. 10 mM 3-amino-triazole (3AT) was added to cultures grown to mid-log phase for further 8 h. Transcription factor gene deletion. Genes positively regulated (406):
YSA1, CYC8, LYS2, TPS1, CKS1, RTC2, ARA1, UMP1, PGI1, SDS24, PYC2, THI2, ARO4, SNF5, FYV5, MGR1, GRX1, HIS4, LEU2, STP22, YCP4, PET18, BPH1, IMG1, AHC2,
HMRA1, PTP1, NHP2, GLE1, MRPL11, GGC1, ARF1, PCL9, PAR32, YDL172C, UGX2, ENT1, CCT4, RPO21, ARF2, RPL41B, YDL124W, PHO2, PSA1, STP4, SIR2, GPD1, TRP1, YDR008C, GCV1,
AIM7, BMH2, ARO1, YDR133C, CCW22, RUB1, YDR154C, CPR1, YDR157W, HOM2, ADR1, HTB1, COX20, YAP6, MTH1, CPR5, SUM1, MOR1, ARO10, YRA1, HPT1, YDR442W, RPS18A, SPP41, ANP1,
MCM3, GCN4, IRC22, HOM3, HMF1, VHR2, ARG56, LSM4, VFA1, FTR1, YER158C, BUR6, BRR2, TMT1, BMH1, YPT1, YFL032W, GAT1, IGD1, RET2, MDM34, MIG2, ARO8, RPS26A, ARO2,
GPG1, ARO5, TOS8, PAN2, NUP145, PNC1, MIG1, VMA7, RPS25A, PIL1, PRE9, YGR160W, TRX2, BIO2, WSC4, RIM4, HSE1, SOD2, RPL27A, THR1, YHI9, SLT2, VMA10, FSH1, FYV4,
VMA22, PCL5, YHR112C, LSM12, YCK1, YHR138C, YHR145C, SPO12, YAP1801, SOL3, GND1, EGD2, NVJ1, RPN10, BAT1, YHR214W-A, SMU2, BNR1, RPI1, SLM1, SER33, ARC15, MMF1, PAN1, FLO11,
HYR1, YJL218W, RPL39, BUD19, RPL17B, YJL163C, JJJ2, CIS3, YJL152W, SNA3, YJL150W, MRPL49, MHO1, TES1, BNA1, OPI3, GRR1, SOD1, ENT3, RSF2, AAD10, TRP3, ACP1, ASH1, YKL177W,
PIR3, KDX1, YKL153W, GPM1, APE1, CWP2, HOT13, YKL066W, YET1, FBA1, PHD1, YKL036C, YKL030W, URB1, MET14, RPC37, GLG1, PAM17, YKR075C, ECM4, MTD1, MRPL20, VPS13, PUF3, THI73,
AAT2, COX12, TRX1, PDC1, SHM2, BUD28, BUD20, BOS1, YLR101C, AHP1, CCW12, YLR126C, USB1, STM1, RPS31, DPH5, TOS4, NCW2, NMT1, YLR202C, QRI5, ENT2, BNA5, THI7, HAP1,
YLR257W, BOP2, CTS1, GSP1, YLR294C, MET17, TMA10, RPS25B, RPL26A, YLR349W, ATG33, COX14, TSA1, YOX1, RPS18B, NSE5, CDC5, PLB2, SOK2, UBC7, CCS1, UBX4, CTF13, SNO1, SNZ1,
MTG1, MYO5, YMR119W-A, ADE17, LDO16, DDR48, YMR173W-A, ADD37, ICY1, CLN1, ORA1, COA6, HOR7, COX7, ZDS1, DSK2, YMR321C, STB1, TOS6, SQS1, YNL208W, RHO5, CBK1, YNL134C, NIS1,
TOM7, YNL058C, ALG11, YNL034W, HHF2, IDP3, NRM1, RCF2, MRPL50, ARC35, RSM19, TRM112, BIO5, BIO4, BIO3, MNT4, YNR066C, HPF1, RIB4, CDC33, MDY2, ATG19, ARG1, THI20, RPB11,
TSR3, CUE5, TOM6, CDC21, LPX1, RPS7A, LEU9, AZF1, IAH1, ISN1, PET123, SER1, GSP2, THI72, YOR200W, AIM41, RPB8, ISU2, WTM1, SRL1, YOR248W, DSE3, HRK1, FSF1, FSH3,
RDL1, RPS10A, YOR302W, RPL20B, SNC2, NDD1, ALD4, FIT2, ATP15, YAH1, YPL251W, RBD2, YPL216W, HRR25, YPL197C, NAB3, GUP2, CTI6, PEP4, RLM1, EGD1, PHO85, CIP1, TKL1, CTR1,
YPR126C, YPR127W, SCD6, YPR130C, BDH1, GCV3, CLN3, ADE1, YAR068W, YAR075W, RPL32, MAP2, YBL081W, PET112, YBL077W, PRX1, RIB1, YBL029W, LDB7, HTA2, HTB2, HHF1, IPP1, ETR1, POL30,
ARG3, YJL067W, MPM1, ECM19, FDH2, YAR009C, YCL019W, YBL005W-B, LYS20, YER160C, IMP21, YER138C, YAR010C, YJR027W, YJR028W, YJR026W, LYS21, YML039W, YML040W, YMR045C, YBL005W-A, YBR012W-A, YBL101W-A, YBL101W-B, YBR012W-B,
YCL020W, YHR214C-B, YJR029W, YMR046C, YMR050C, YMR051C

Microarray analysis - WT vs TF Deletion (indirect evidence; Kleinschmidt 2005, PMID 15843968). Strain RH2656. Condition: Grown in liquid synthetic minimal medium (YNB) with arginine at 30°C overnight, diluted and cultivated to mid-log phase before isolation of total RNA. Transcription factor gene deletion. Genes positively regulated (167):
TPS1, ARA1, UMP1, PGI1, SDS24, PYC2, PCS60, MGR1, PDI1, YCL042W, GLK1, GRX1, HIS4, STP22, YCP4, SYP1, SOL2, ABP1, GYP7, GGC1, SEC31, UGX2, ARF2, RDI1, CDC48,
YDL124W, BDF2, PSA1, STP4, MRX9, GPD1, TRP1, YDR008C, ATG31, UBC5, TPS2, SED1, UBC13, ARO1, KGD2, YDR154C, CPR1, HSP42, AHA1, HSP78, YAP6, MTH1, SSD1, ARO10, RVS167,
DFM1, HOM3, SER3, DDI1, YER158C, TMT1, ACT1, YFL032W, WWM1, LSB3, OSW7, POX1, ARO8, ARI1, GPG1, ARO5, TOS8, OCH1, PNC1, MTL1, GSC2, LSB1, GPC1, RTS3, CRH1,
BIO2, SBP1, AIM17, SOD2, GRE3, YHR138C, OYE2, YHR180W, GND1, BAT1, SIM1, PFK26, CAP2, AIM21, HYR1, CIS3, MHO1, TDH2, BNA1, MET5, AAD10, UBA1, YKL177W, MCD4, YKL153W,
GPM1, MCR1, SBA1, APE1, MDH1, YKL066W, FBA1, PHD1, UGP1, FPT1, YKR075C, ECM4, UBP11, UBI4, PSR1, THI73, AAT2, ICT1, AHP1, YPS3, PUT1, NCW2, NMT1, THI7, YLR257W,
MET17, TMA10, ATG33, SEN1, ERO1, TSA1, YOX1, ARG7, MTG1, DDR48, YMR173W-A, ADD37, CLN1, TOS6, LAP3, YNL208W, YNL134C, YDJ1, POR1, BIO3, ATG34, ARG1, THI20, YOR062C, WTM1,
RDL1, MPD1, FIT2, RNY1, CDC19, CYS3, PRX1, ETR1, FMP23, YBR053C, YBR062C, YBR071W, JEM1, YJL068C, MPM1, TDH1, KAR2

Microarray analysis - WT vs TF Deletion (indirect evidence; Kleinschmidt 2005, PMID 15843968). Strain RH2656. Condition: Grown in liquid synthetic minimal medium (YNB) with arginine at 30°C overnight, diluted and cultivated to mid-log phase before isolation of total RNA. Transcription factor gene deletion. Genes negatively regulated (166):
RPB5, RPS9B, MCM7, YDL186W, RPL13A, PUS9, RPL4B, RRP8, TRM1, YDR133C, HPR1, MKC7, RAD9, MET32, BFR2, UTP4, MRPS28, YDR442W, RPS18A, RPL27B, UTR2, RPL34A, RPS24A, RPS26B, FTR1,
RPL22B, CDC14, RPS26A, SPO74, RPL9A, FLC3, SNT2, RPS2, RPL28, YGL102C, USE1, RPL7A, YGL042C, HOP2, JAC1, CUL3, RPS25A, POP6, SLX9, RPL11B, NOP7, ENP2, RPL24B, CRM1, PXR1,
UPA1, SNF6, RPL14B, CIC1, CUP1-1, CUP1-2, RSC30, SSF1, GAR1, TRA1, DBP8, UTP9, AIM46, MNL1, YHR217C, MLP2, RPL40A, RPL34B, YIR020C, NRE1, CDC6, RPS22A, RPL39, BUD19, PFD1,
RPL17B, IDS2, RPS21B, ALB1, SAP185, CYC1, RPL43B, RPS27A, ASK1, RPL14A, RPS21A, UTP30, RPL40B, SDO1, RPL15A, RPL22A, BUD28, BUD20, REA1, RPS31, RPL37A, NOP56, YLR198C, IFH1, NEJ1,
RPS25B, RPP0, RPL26A, RPS29A, IMD3, FPR4, NBP1, SMA2, SUR7, RPS18B, RRB1, RPS16A, RPS10B, RPL20A, YNL337W, YNL303W, VPS75, RIO2, DUG3, RPS3, AAH1, YNL120C, RPC19, AQR1, GCD10,
RLP7, RPC34, AGA1, YNR061C, AIF1, RPL25, TRM11, RFC4, BRX1, UTP23, ERP4, TMA46, RKI1, RPS7A, RPS30B, RPL33B, VPH1, RRP36, RRS1, NOP58, RPL20B, PMT3, YOR342C, RAD17, RPS12,
RPL7B, YPL197C, POS5, RPL5, YPL108W, YPL068C, RPL11A, MAK16, RPL23A, RPS8A, TOD6, RKM3, RPL4A, RPL19A, YJL064W, HCA4

Microarray analysis - wt vs TF overexpression (indirect evidence; Chua 2006, PMID 16880382). Condition: Cells grown in selective medium supplemented with 2% raffinose before induction with 2% galactose for 3 h. Genes positively regulated (278):
YAL064W, YMC2, VID24, AGP2, ADH5, RTC2, SSE2, MCX1, ROT2, VVS1, HIS7, ARO4, MTC4, RIB5, SUL1, HIS4, FRM2, AGP1, ILV6, HSP30, YCR023C, RSC6, AAD4, HBT1, DTD1,
PCL9, DLD2, UGX2, NRP1, SCM3, NDE2, IDP1, MCH1, RTK1, KRS1, ENA5, ENA2, ENA1, BAP3, VPS41, ARP10, SAN1, HOM2, HSP42, NVJ3, LYS4, FMN1, AMD2, HSP78, YDR341C,
ARO10, PHO8, CAB1, HSP31, DLD3, GLY1, UTR5, BUD16, PXP1, GCN4, YAT2, YER039C-A, GLN3, HOM3, HIS1, ICL1, ALD5, ICP55, ILV1, TRP2, PMD1, YER138W-A, TMT1, ECM32, SNO3,
AGX1, HSP12, HIS2, MET10, SAP4, HOS2, ATG1, MET13, ARO5, YGL114W, PKP2, RNA15, TRP5, BIL2, LEU1, MUP1, VHT1, YGR067C, VAS1, RRP46, ASN2, VSB1, GTO1, YPP1, ADE3,
SLI1, PEX21, SOL4, ARG4, YHR020W, ECM12, YHI9, RRM3, PCL5, NOP10, HXT5, CIA2, ARO9, MTC6, LAM1, KOG1, ERG9, BAT1, NIT1, HIS5, YIL092W, SER33, VHR1, CFD1, MSL1,
LYS1, ACO2, PIR5, RAD26, CPA2, MET5, TRP3, PIR1, PIR3, OAC1, APN1, AAT1, APE1, MIF2, SRX1, STB6, SFK1, YKL033W-A, MAE1, SPO14, SHB17, MET1, BAS1, FLO10, AQY2,
YBT1, POM33, DPS1, THI73, AAT2, EMP46, SUL2, APC9, YLR152C, ILV5, STE11, ATR1, POB3, ERV41, ARG7, SOV1, SNO1, SNZ1, MTG1, ATP25, SPG4, ILV2, SIP5, DDR48, RTP1,
YMR187C, ICY1, INP1, HFA1, MRPL44, TRI1, GAD1, URA10, PRC1, SNO4, SNO2, SKP2, MET2, RTC4, NAR1, LAP3, YNL234W, ADE12, NPR1, NRK1, NCE103, SOL1, LYS9, BIO5, BIO3,
BSC5, AIF1, AAD15, BDS1, ARG8, GAS4, MCH4, YPQ1, MET22, ARG1, LDS2, LAG2, ESC8, DNL4, AUS1, IRC23, ORT1, THI80, DCS2, SER1, SPR1, THI72, TOA1, HIS3, RET1,
MUM3, YOR302W, CPA1, ISW2, PRO2, PDR10, KRE5, UBC11, GPB1, HSP33, HSP32, SAM3, SRP68, POS5, YPL150W, SSU1, SSN3, IRC15, NCR1, CIT3, REC8, PUF2, YMC1, MRL1, DIB1,
DBF20, ANT1, ASN1, NCE102, MRP2, MET16, ATG13, PRP45, DRS2, FUN30, RTG3, ECM21, BNA4, ILS1, RIB1, POP8, RCR1, PDX3, ZTA1, YRO2, BAP2, HSP26, SIP4, ARG3, PRY3,
ARG2, BNA3, YIL171W

Microarray analysis - wt vs TF overexpression (indirect evidence; Chua 2006, PMID 16880382). Condition: Cells grown in selective medium supplemented with 2% raffinose before induction with 2% galactose for 3 h. Genes negatively regulated (89):
YBR090C, SLM5, YCR043C, IMG2, SOR2, HO, RCR2, RPC11, PAA1, RLI1, MHR1, ESF1, YHP1, RPL37B, SAM2, SDD1, CYC7, ERG28, OXA1, GNA1, VEL1, RPB9, HOP2, VMA7, WSC4,
FSH1, ERP5, SPL2, MRPL6, SPO16, FMC1, MAM33, RGI2, BAR1, DAL3, INO1, PET191, CYC1, RSM26, MRPL31, YKL107W, MDM35, UFD4, RPS21A, UTP30, MRPL20, PAM18, GEP5, RPL37A, ADY4,
RED1, ATP14, RPL26A, CIS1, PRP39, RPS17A, MRPL39, FDO1, MRPS8, INP2, CLN1, FUS2, YHM2, PCL1, SUI1, ALF1, AAH1, SWS2, IDH1, SAM50, TIM23, SFG1, MEK1, MSC6, NIP7,
PPT2, POC4, HHO1, MSY1, CIP1, HAL1, ATP20, RFA1, SEN34, SKT5, ACH1, SCO1, ATP3, TEC1

Microarray analysis - wt vs TF mutant (indirect evidence; Mascarenhas 2008, PMID 18417611). Strain S288c. Condition: minimalSDmedia+0.5mM H2O2 for 15min. Genes negatively regulated (37):
TPS1, SDS24, UGX2, TMA17, MCH1, NTH1, GPP2, HSP12, STR3, MET13, NQM1, YGR079W, HUA1, YSC84, GRE3, PKP1, YKE4, YPS6, PEX2, ANB1, SRY1, PIR3, MET14, ECM4, GSY2,
PLB1, MET2, ZWF1, MLS1, LST8, HIS3, RNY1, LSP1, GPH1, RIB1, UGA2, HMT1

Microarray analysis - wt vs TF mutant (indirect evidence; Mascarenhas 2008, PMID 18417611). Strain S288c. Condition: minimalSDmedia+3-aminotriazole. Genes negatively regulated (37):
TPS1, SDS24, UGX2, TMA17, MCH1, NTH1, GIC2, SNU13, GPP2, HSP12, GPG1, CGR1, NQM1, GID10, HUA1, STE12, GRE3, UTP9, AIM46, AIM19, RCI37, FAA3, PEX2, MHO1, YJR096W,
SRY1, PIR3, GSY2, ATG33, MET2, LST8, HIS3, VTS1, RNY1, LSP1, RIB1, UGA2

Microarray analysis - wt vs TF mutant (indirect evidence; Moxley 2009, PMID 19346491). Strain BY4741. Condition: YNB media. Genes negatively regulated (2103):
PAU8, YAL065C, YAL064W, FLO9, YBR090C, PBY1, VPS15, SND3, AIM3, YSA1, TKL2, GRS1, MRPL36, TFC1, TPS1, VMA2, HSL7, MEC1, YBR138C, IRA1, SUP45, ARA1, SPP381, SLI15, IFA38,
CDC28, TOS1, EXO5, POP7, PEX32, SMY2, EHT1, FZO1, DTR1, RPS6B, SMP1, YBR184W, RPS9B, RIM2, BEM1, COS111, KTR3, AME1, NGR1, HPC2, YBR220C, PDB1, TDP1, OM14, SWC5,
PRP5, VVS1, ALG7, RRT2, ENP1, YBR259W, TSC10, SDH8, BIT2, HSM3, PPS1, DPB3, MRPL27, SSH1, HAB1, SNF5, BSD2, VBA2, PCA1, MAL33, GEX1, VBA3, YCL068C, LRE1, SPS22,
GLK1, GFD2, GRX1, MXR2, RRP7, LEU2, BUD3, GBP2, PGS1, YCP4, CIT2, SAT4, ADY2, ADP1, CTO1, SRD1, HSP30, SLM5, NPP1, RHB1, RPS14A, BPH1, ELO2, BUD5, TAF2,
YCR043C, RRT12, IMG1, BUD31, ATG15, CPR4, IMG2, SSK22, ERS1, PAT1, PTC6, AHC2, CSM1, KIN82, MSH3, CDC39, HMRA2, HMRA1, GIT1, MPH2, SOR2, THI13, AAD4, ADY3, GUD1,
AIM6, PHO13, BRE4, PTP1, SSB1, HO, HBT1, FMP45, CDC13, DTD1, YDL218W, TIM22, RRI1, YDL211C, CWC2, NHP2, GLE1, YCX1, RTN2, ACK1, MRPL11, YDL199C, ASF2, SNF3, RPL35A,
VMA1, RPL41A, INH1, PCL9, GID12, UGX2, FAP7, ENT1, DHH1, CMR1, MSH5, ATG9, COP1, RGT2, RPP1B, VCX1, YDL124W, NUP84, YDL114W, ATG20, TMA17, YDL109C, DUN1, RPN6, PMT1,
UBX3, SUB2, RPS16B, RPL13A, MDH3, VAM6, RXT3, RPL31A, BDF2, SYO1, RPS29B, TSR1, RAD59, USO1, YDL057W, PSA1, PBP4, KNH1, STP4, NPC2, YDL038C, PUS9, GPR1, SLM3, DBP10,
GPD1, GPM2, OSH2, CDC7, NOP1, GRX6, ATP16, NHP10, NTH1, YRB1, RAD57, GAL3, RPL4B, DAD1, MLG1, ATG31, SES1, RPS11A, VPS54, RAD28, PST2, YDR042C, NRG1, RPC11, HEM12,
DET1, CDC34, MAK21, YDR061W, LCB2, RPS13, RRG1, RTR2, DOA4, FMP16, TPS2, PDC2, SSS1, VTC5, TVP15, STE5, ARP10, PDS1, MRX14, MRPL1, VBA4, KIN1, ECM18, MTC5, SAC6,
FIN1, MRX16, YCF1, RGP1, RUB1, DOP1, PEX7, MKC7, EKI1, KGD2, NUM1, SAC3, SSY1, SEC1, SEC5, CDC37, SEC7, HMO1, CSN9, SAS4, ATC1, CCT6, RVB1, COQ4, MSC2,
EBS1, TCP1, UPC2, ADR1, RAD9, SPR28, GTB1, SIR4, COX20, PRP42, MRPL7, VHS1, SWM1, EXG2, YDR262W, MSW1, TLD1, PMP3, MTH1, RNH202, RRP45, GCN2, DPP1, RTT103, HRQ1,
HDA2, SUR2, GPI11, RSC3, HNT2, PFU1, GIC2, PIB1, IPK1, OMS1, HIM1, MCM21, SWA2, MRPL35, PEP7, UTP4, YCG1, IRC3, MRX8, FCF1, HXT7, MRP1, PAL1, SBE2, YPQ2,
CNL1, GGA1, EAF1, TFC6, ESF1, MOR1, KEI1, YPR1, XRS2, DXO1, FRQ1, PHO92, ATP17, LSM6, YRA1, ATO3, MUS81, CIN10, UBA2, SPT3, SXM1, NCB2, UTP5, HPT1, DIT2,
DIT1, RPB7, MRP20, TRS120, SYF1, RPL12B, HKR1, ARO80, DYN2, BNA7, PPZ2, DOT1, APT2, SSN2, RPS17B, YHP1, PPN1, TSA2, NHX1, TOM1, HEH2, PFA5, MFA1, SPP41, TLG1,
RPL27B, JIP4, PEX29, DIG2, VPS52, VPS72, SLD5, PKH1, RSM28, VPS3, ITR1, LCD1, RPL37B, LPP1, SPG3, PSP1, SDH7, EMI1, YDR514C, SLF1, GRH1, URC2, SPS1, KRE28, STL1,
YDR541C, YEL075C, HXT13, PRB1, HAT2, RPL12A, AFG1, PAU2, TCA17, IES6, ANP1, UTR5, VMA3, YEL025C, RIP1, GEA2, MMS21, GTT3, NPP2, UBC8, MIT1, VAB2, GIM4, PMI40, YND1,
PAC2, NTF2, TIR1, PRP22, ISC1, GPA2, RPN3, SRB4, PRO3, CHO1, CHZ1, YPT31, FIR1, EDC2, KRE29, YEN1, ERG28, SAP1, JHD1, FCY2, PET117, THO1, TDA2, RPS24A, YER076C,
MRX1, GET2, LDM1, AIM10, PTC2, TSC11, RAD51, RPS8B, GLE2, FLO8, SWI4, TMN3, RPL23B, SHO1, SCS2, DSE1, SAK1, RPS26B, YER137C, RTR1, EMP65, MAG1, UBP5, SPT15, SPI1,
PET122, OXA1, BEM2, COG3, YER158C, BUR6, RAD4, GCG1, DNF1, RPH1, BRR2, RAD24, DMC1, TOG1, YER186C, YFL068W, YFL067W, DDI3, SNZ3, AGP3, ZNF1, YFL051C, ALR2, SWP82, YFL040W,
ACT1, YPT1, RPO41, MIL1, GYP8, STE2, BUD27, FRS2, HSP12, IES1, BLM10, MSH4, DEG1, NIC96, YPI1, YFR006W, MIC19, IOC3, GSY1, IGD1, PES4, LSB3, ECO1, RRT5, QCR6,
YFR035C, IRC5, OSW7, DUG1, RMD8, KGD4, YPS5, MNT2, ADH4, FZF1, HXK2, RMR1, KAP114, YGL235W, SEC15, YGL230C, VID30, MTC3, BOL2, KIP3, CLG1, VAM7, YIP4, GCN1, IME4,
COX13, RPS26A, YGL188C, COX4, GTS1, YGL176C, SAE2, XRN1, SPO74, HUR1, AIM14, AMS1, NUT1, INO80, RPL9A, RRT6, MRF1, MRM2, RPL1B, RSM23, CWC23, RPS2, GPG1, SNF4, SLD3,
RMD9, MLC1, RPL28, PAN2, LIF1, MAD1, SCY1, YGL081W, RPL7A, MPS2, AFT1, MNP1, NPY1, PYC1, YBP2, OLE1, PRM8, MST27, ALG13, YGL041C, YGL039W, OCH1, PNC1, MIG1, SCW11,
CKB1, RPN14, CDH1, ERP6, PEX31, NMA2, YGR016W, UGA1, VMA7, DPC29, YGR026W, RPS25A, POP6, GSC2, TIM21, RPL26B, CAX4, MTE1, NQM1, RME1, YGR045C, TAM41, TFC4, YGR054W, ERG25,
SPT4, ENV11, PRP38, PEX8, YGR079W, TWF1, PIL1, PDC6, NNF2, UTP22, TPC1, ASK10, GTF1, CLB1, DAM1, SPT6, RPS23A, MEP1, YGR122W, VSB1, YGR130C, CAF130, TPO2, VPS62, ENP2,
ECL1, NAT2, RPL24B, CCM1, TIF4631, MRPS35, CLC1, PEX35, PBP1, RNR4, QCR9, UBR1, TFG1, BUB1, CRH1, XKS1, FYV8, YPP1, ELP2, MVB12, SLI1, RTA1, RSM27, HSV2, AZR1,
YGR226C, BNS1, NAS6, PHO81, YHB1, KEL2, PFK1, SOL4, MGA1, RIE1, NOP19, ENO1, MTM1, RAD2, YTA7, SLH1, YGR272C, TAF1, PXR1, BGL2, IMA1, MAL11, COS8, EFM1, RPL8A,
WSC4, SNF6, RIM4, OPI1, APM2, MCO14, RPS20, PRS3, ETP1, YHL008C, STE20, LAG1, RPL14B, SOD2, TDA3, RPL27A, DIA4, SPO13, YSC84, RPS27B, MYO1, VMA16, SLT2, RRM3, ERC1,
YHR033W, RRF1, MSC7, BCD1, DOG2, CIC1, YHR054C, MED6, FYV4, HTD2, DYS1, TRM5, QNS1, NMD2, IRE1, LAM4, KSP1, RPF1, MSR1, HXT5, PAL2, SFB3, KIC1, YPT35, GGA2,
YHR112C, APE4, TOM71, ORC6, SET1, MSH1, LSM12, EPT1, ANS1, YHS7, FUR1, ARP1, YHR131C, YCK1, SPS100, RPL42B, CHS7, DSE2, CRP1, MRPL6, LIN1, PRP8, ATG7, SPC97, FMO1,
ROF1, SSP1, PFS1, PTH1, MDM31, UTP9, AIM18, AIM46, RPN10, RPS4B, SET5, CRG1, YHR210C, PAU14, IMA3, CSS1, COA1, UBP7, GUT2, RRD1, MCM10, MLP2, RPL40A, SLN1, ATG32,
PAN6, AXL2, REV7, OM45, FKH1, MET18, STH1, KGD1, QDR2, SDP1, COX5B, SEC24, PFK26, SLM1, DPH1, LYS12, YIL089W, AIM19, SDS3, RCI37, HOP1, MAM33, RPS24B, YIL067C, FIS1,
EFM4, ARC15, YIL055C, RPL34B, PCL7, SYG1, PIG2, AGE2, CBR1, BCY1, EMA17, ATG45, YKE4, RPL2B, VID28, BAR1, PDR11, DOT5, EPS1, BET1, INP51, YIL001W, MPH1, DJP1, MSL1,
DSN1, SQT1, GAT4, VLD1, RPR2, YAP5, SEC11, DAL3, MGA2, IRC24, HYR1, GTT1, YIR042C, HXT9, YJL218W, IMA5, HXT8, PEX2, CBP1, LAA1, NCE101, PRP21, PHO90, YJL193W, RPS22A,
RPL39, MNN5, ATG36, ATP12, PFD1, RPL17B, SWI3, TOH1, ASG7, SET2, ERG20, HAL5, TPK1, YJL163C, CIS3, FAR1, SSY5, FBP26, VPS35, INO1, RPA34, IDS2, SFH5, ROQ1, TIM17,
YUR1, TIF2, GLG2, RPS21B, LCB3, MRS3, SPT10, LSM1, ALB1, RPE1, MDV1, GZF3, UTP10, SET4, GSM1, MEF2, SAP185, PHS1, RNR2, RRN7, MPS3, CTK2, COX16, PRE3, AVT1,
MPP10, APL1, POL31, CAL4, YJR015W, ESS1, GEA1, RAV1, RAD26, GEF1, POL32, SSC1, UTR1, OSM1, NTA1, CCT5, YAE1, LIA1, MOG1, BNA2, YJR079W, AIM24, EAF6, TMH11, BIR1,
GRR1, BUD4, SFC1, YJR096W, YUH1, RSM26, URA8, LIH1, YJR114W, YJR115W, STE24, ILM1, DMO1, ATP2, RPS5, ENT3, RSF2, MCM22, TTI2, PMT4, MGM101, DAN4, DAL5, PGU1, MCH2,
YRA2, DOA1, SAC1, STE6, EMC3, TOR2, MST1, HYM1, MTR2, ASH1, FAS1, PRS1, RPL17A, COY1, STE3, LST4, NNK1, KKQ8, MRP49, PIR3, YKL162C, RPS27A, RSM22, MCR1, AVT3,
MRP8, SDH3, CTK1, CMC1, OCT1, RCI50, RMA1, SHE2, MYO3, YPK1, RRN3, SBA1, PRR1, HAP4, YKL107W, SEG2, YPF1, MTC2, MBR1, BUD2, CUE2, MDH1, MUD2, YKL070W, YKL069W,
YKL063C, BLI1, TOA2, DEF1, ELM1, SPC42, PTM1, UGP1, TTI1, IXR1, TCD2, GPX1, URA6, RAM2, HCS1, ATP7, PRP40, UFD4, RPL14A, AUR1, MRP17, OSH6, ECM9, RSC4, FOX2,
FPT1, PRY2, YKR015C, MIC60, NTR2, RQT4, SPO14, HFL1, MRS4, YSR3, DYN1, RPS21A, KTR2, LAS1, PAM17, GPT2, ECM4, MSA2, TRZ1, NUP133, DAD2, TGL4, SRL3, RPL40B, ESL2,
PCK1, PAU18, YLL053C, AQY2, COF1, RPL8B, FPS1, VPS13, ENT4, RIX7, YLL032C, GPI13, FRA1, HSP104, PAU17, HIF1, SPA2, BPT1, EMC6, COX17, DRS1, MMM1, SPO75, ORC3, SFI1,
RTT109, DNM1, NOC3, SSL1, PAM18, RLP24, TEN1, MEU1, POM34, PSR2, YEH2, IRC25, SDO1, IZH3, UBR2, RPL15A, YLR030W, YLR031W, RAD5, SMF3, YLR036C, PAU23, AFB1, EMA19, SHM2,
FRS1, RPL22A, SND2, RGR1, LAM6, FMP25, GAL2, SRL2, GEP5, NYV1, KIN2, HRT3, CHA4, ICT1, SEN2, REA1, AVL9, CFT2, TML25, YPS1, YPS3, YLR125W, YLR126C, APC2, DIP2,
ACE2, USB1, CKI1, RKM5, SLS1, RRN5, SPE4, PEP3, ASP3-1, SHH4, SEC10, RPS31, APS1, TAG1, IDP2, YLR179C, SAM1, VTA1, SWI6, RPL37A, EMG1, SKG3, NCW2, NOP56, MSS51,
ENT2, COA4, MSC3, UTP13, IFH1, ECM22, CDC42, EST1, FAR10, CDD1, ERF2, IRC20, YEF3, GSY2, PDR8, BOP2, DBP9, YSH1, CTS1, YLR287C, GUF1, ATP14, EXG1, STT4, CDA2,
IMH1, CDC25, ATG39, EST2, RPL38, YLR326W, TMA10, NMA1, REC102, SGD1, VRP1, SPO77, YLR345W, DIC1, BUD8, TAL1, RSC2, VPS38, NMD4, GRX8, MDM30, SSQ1, ROM2, VID22, PSY3,
FBP1, SEC61, CSR1, IKI3, RPS29A, ART10, ATP10, CST9, COX8, AFG2, SEI1, RPL31B, BLS1, UTP21, CTR3, BER1, INA1, PUN1, YLR415C, VPS36, YLR419W, DCK1, SPP382, SEN1, ATG23,
IMD3, DIF1, MRPL4, SEC39, RPS1A, GMC2, NGK1, VMA6, HMG2, RIF2, FMP27, PDP3, YLR456W, NBP1, PAU4, YLR462W, COX14, MSC1, ERG13, NGL3, BUL2, PML39, URA5, MDM1, NUP188,
CUE4, YML096W, RPM2, AIM33, TUB1, YML083C, TDA9, CPR3, BET5, HMG1, RPL6A, ERV41, SMA2, ORC1, RPS1B, OGG1, NTE1, SML1, CMP2, IMD4, YML053C, AIM32, RSE1, RRN11, LFT1,
AMD1, SRC1, YOX1, RPS18B, RPS17A, UNG1, YML018C, UBX2, ERV25, ERG6, VRL1, YPT7, CDC5, ADI1, ANY1, SOK2, SPO20, MSS1, MRPL3, CSI1, PEX12, YMR027W, TAP42, FAR8, HOF1,
SUB1, YET2, MCM1, IOC4, CSM3, ERB1, STB2, KAR5, UBX4, AVO2, NAT4, MOT3, ABF2, SDD2, RCO1, NAM7, ADH3, YMR084W, YMR085W, SEG1, VBA1, YTA12, YMR090W, NPL6, ATP25,
LAF1, YPK2, YKU80, SPG4, HFD1, YMR114C, SHH3, RPL15B, EPO1, STO1, SAS2, ECM16, DPI35, RRB1, REC114, ERG29, PSO2, CIN4, RIM11, SIP5, RPL13B, RPS16A, NDE1, IMP1, RIM13,
ATG16, CVM1, DNF3, INP2, MLH1, ALD3, ALD2, EAR1, HOT1, DDR48, PAI3, SIP18, ECM5, MMT1, RGM1, SGS1, GYL1, MRPL24, YMR196W, CIK1, INP1, EFR3, TRS130, ESC1, FSH2,
UBP8, MRPL44, ORA1, RRP5, RPS10B, PEP5, FUS2, TRI1, DFG5, CUS1, RPL20A, ZRC1, GAD1, YMR253C, GFD1, COX7, TRM732, TIF11, TPS3, YMR262W, SAP30, PPA2, PRP24, RRN9, SCS7,
DSK2, FCP1, PRM15, GPI12, YKU70, ABZ2, TDA1, HER2, JNM1, GSR1, LCB1, UBP15, SCW10, GAS1, PSE1, YMR315W, YMR317W, ADH6, SNO4, ERR3, AAD14, PEX6, EGT2, FIG4, VNX1,
HXT14, STB1, RPS19B, MON2, RIM21, MSB3, RFC3, SEC21, MRPL10, WSC2, POP3, CAF120, SEC2, BNI1, LYP1, LTO1, GIS2, MRPL17, RAD50, VPS75, CWC25, ATG2, ZWF1, PDR16, ATG4,
ALG9, MGS1, PPN2, RAP1, IES2, PEX17, RRG9, MER1, RTT106, SPS18, SPS19, NNR1, SLZ1, YNL195C, YNL194C, SWT21, UBP10, MRPL19, MRPL22, TDA7, APC1, BNI5, YGP1, ALF1, LSM7,
MFA2, MEP2, THO2, EAF7, FYV6, KRE33, CPT1, DCP2, INP52, MIC27, RPS7B, YNL092W, NST1, RHO2, TOP2, TCB2, MKT1, SWS2, NIS1, MKS1, MSK1, RNH201, LAT1, RPL16B, FKH2,
RPL9B, SUN4, GCD10, ARP5, POR1, COX5A, COG5, SLM2, YNL046W, LAP2, YIP3, BOP3, COG6, BDP1, GPI15, HHT2, CRZ1, SSN8, EFM6, HDA1, ARK1, PBI2, YNL011C, PYP1, MRP7,
RLP7, DOM34, CIT1, RPC34, YNR014W, ACC1, CPR8, ZNG1, SSK2, ARC35, MRPS12, RSM19, COQ2, PET494, MSO1, NOG2, HOL1, BIO5, PUL3, DSE4, YNR071C, HXT17, COS10, YOL163W, ENB1,
HPF1, FRE7, GRE2, DCP1, PSF3, RTC1, PFK27, HRT1, VPS68, RPL25, MDH2, TRM13, RRI2, MSN1, PAP2, SKM1, MSB4, MDY2, SHR5, ZEO1, IZH4, PKH2, SDD3, COQ3, HMI1,
TRM10, MSH2, DUF1, ADH1, ATG34, IRA2, AVO1, DSC2, THP1, HST1, RTG1, INP54, SPE2, RRT8, RPS15, RPP2A, YOL036W, SMC5, MIM1, TOS7, TLG2, ESC8, CMK2, IRC10, HTZ1,
PLB3, RCL1, MDM12, CSI2, TOP1, RPB11, SIN3, TIR4, TIR2, AUS1, YOR012W, YOR019W, HST3, BUB3, DFG16, CRS5, EXO1, AKR2, PEP12, CKB2, GLO4, CUE5, TOM6, RSB1, ETT1,
VHS3, NOB1, SGT1, LPL1, CKA2, RPL3, YNG1, MSA1, GYP1, YOR072W, UFE1, ATX2, DIA2, RPS7A, NUP1, RAS1, OST2, PIN2, VAM3, RGS2, INP53, TFC7, TRS33, RIO1, LEO1,
UBP2, CAT5, RGA1, AFI1, SIA1, RUP1, SFL1, ARP8, LSC1, THI80, PNO1, MDM32, SPP2, ATG40, PDR5, ISN1, MTR10, YRR1, SWT1, GLN4, DCS2, MED4, ALE1, MPC54, GAC1,
FYV12, GSP2, YOR186W, MSB1, SPR1, THI72, GEP3, NOC2, PTP2, NPT1, RPB10, STE4, SPR2, AIM41, RUD3, RFC1, STE13, RCN2, RPB8, ISU2, HER1, MKK1, MGE1, RPL33B, HES1,
ESA1, DGA1, ENV9, APC5, TUM1, TMA16, NAT5, OSW1, TRE2, CDC31, HNT3, DSE3, YOR268C, VPH1, FSF1, RIM20, CAF20, FSH3, YOR289W, SNF2, YPK9, RPS10A, UAF30, YOR296W, TIM18,
BUD7, RAX1, SLY41, SNU66, RPL20B, SPS4, COT1, GNT1, MYO2, PDR10, MIP1, VMA4, RPA43, RPA190, TYE7, REV1, CIN1, TFB6, MSC6, GDS1, SNX3, PDE2, PRT1, NUD1, ALD4,
YOR376W, FIT2, FIT3, YOR385W, YOR387C, FDH1, PAU21, ATP15, MDL2, KAR9, PLC1, DIM1, FUM1, THI21, YPL257W, CLN2, VIK1, YPL247C, YPL245W, HUT1, SRP68, IQG1, RVB2, ALG5, NEW1,
CHP1, GRE1, FMP40, BMS1, YPL216W, NIP7, IPL1, RKM1, HRR25, TPK2, YIG1, PRM3, UIP4, RTT10, TRE1, NIP100, MRPL40, COX10, MRX4, REV3, MLH3, SVS1, YPL162C, BEM4, AIM44,
KIP2, YPL150W, PPT2, PXA1, NOP53, RPL33A, MKK2, ODC1, COX11, RPL5, SPC29, RNY1, MEI5, DBP1, IDI1, BEM3, YPL113C, PEX25, SYH1, MSD1, FMP30, MSY1, NOG1, GLR1, YPL088W,
YDC1, ELP3, SEN54, ATP4, YPL077C, GPI2, GCR1, YTA6, UBP16, YPL071C, BTS1, YPL068C, HTC1, VPS28, CWC27, ALD6, LGE1, LEE1, MNN9, SGF11, VPS16, MET31, YFS1, SVL3, SUV3,
ERG10, SMA1, RMI1, RAD1, ECM23, CTF19, HST2, MRPS16, TFC8, NCR1, AEP3, LSP1, ULA1, HAA1, MRX21, CMR3, YPR015C, DSS4, RLF2, MCM4, ATP20, SDD4, EAF3, ATH1, YOP1,
APL4, NTO1, RPL43A, MSF1, NHP6A, SEC8, ROX1, UBA3, HOS1, MED1, YPR071W, LTP1, YPR078C, GRS2, DIB1, SRP54, ASR1, SYT1, LEC1, TMH18, SNT309, RPL11A, FHL1, GLD1, PIS1,
ALE2, RGC1, RRG8, HOB2, CLB2, AXL1, CTR1, YPR127W, MSS18, LOA1, NOC4, NCE102, MAY24, PIN3, TPO3, SGV1, ORC4, TIF3, MMS1, RHO1, MRP2, NUT2, JIP5, VPS4, DPB2,
HDA3, SMX3, GDB1, RPO26, SKI3, RPC82, AQY1, HPA2, ARR1, ARR3, BDH2, PEX22, ACS1, OAF1, GCV3, CLN3, FUN12, PRP45, GIP4, MYO4, SAW1, PMT2, CCR4, ATS1, LDS1,
PSK1, SWC3, MDM10, FUN14, ERP2, SSA1, EFB1, VPS8, TFC3, KIN3, PAU7, DFP1, PRM9, MST28, YAT1, YBL113C, YBL111C, MIX23, SRO77, ATP1, BRN1, RPL32, RPL23A, BOI1, NUP170,
ATG8, AAR2, RPS8A, AST1, UBP13, PRX1, KIP1, SKT5, IAI11, YBL055C, TOD6, SAS3, URA7, MRPL16, HEK2, PET9, YBL029W, RPL19B, LSM2, RRN10, NCL1, MCM2, HAP3, RFT1, APN2,
PEP1, ACH1, RRN6, SCT1, HIR1, SLA1, LDB7, UTP20, ECM15, RER2, COQ1, GPI18, FLR1, IPP1, GRX7, MNN2, CPP1, KAP104, GAL10, FUR4, CHS3, OLA1, ETR1, RKM3, RPL4A,
HMT1, CSG2, ATP3, CST26, TCM62, RPS11B, REB1, PRP6, MUM2, ORC2, CNM1, YBR071W, HSP26, RDH54, PFF1, ECM8, ECM33, RPG1, SPT7, TEC1, MIS1, AAC3, IST2, TOK1, DPB11,
EXO70, SCP160, PRY1, YJL068C, MPM1, LAS21, NUP82, IKS1, TIM54, TDH1, MTR4, CHM7, RTT101, AIM22, GYP6, YJL043W, MHP1, LOH1, SNX4, BET4, VPS53, ECM19, NFT1, YKR104W, YBR219C,
YCL012C, YCR108C, YEL076C

Microarray analysis - wt vs TF mutant (indirect evidence; Moxley 2009, PMID 19346491). Strain BY4741. Condition: YNB media. Genes positively regulated (1814):
SEO1, TIM12, PHO3, PHO5, RXT2, YBR096W, FES1, EXO84, SIF2, VID24, CMD1, MUD1, PTC4, ATG14, OPY1, SHE3, CCZ1, AGP2, CKS1, ATG42, BMT2, MAK5, RIB7, ICS2, UBS1,
SSE2, NPL4, SEC66, SWD3, PCH2, GDT1, NTC20, RPL21A, MED8, AIM4, MSI1, PGI1, YBR197C, TAF5, KTR4, LDH1, DUR12, ERV15, YBP1, YBR225W, SLX1, ROT2, PBP2, VHC1, ABD1,
AAG1, ERT1, THI2, YBR242W, ISW1, SPO23, DUT1, SRB6, TRS20, SHG1, RGD1, MIC12, SHM1, YPT10, REI1, EFM2, CHK1, RIF1, PAF1, SAF1, YBR284W, APE3, YBR287W, APM3, CTP1,
SUL1, PHO89, PAU24, COS2, HMLALPHA1, CHA1, VAC17, KRR1, FYV5, KAR4, SPB1, PBN1, APA1, POF1, EMC1, PDI1, YCL042W, GID7, ATG22, SRO9, LSB5, STE50, BIK1, FUS1, NFS1,
DCC1, LDB16, RER1, CDC10, RVS161, PGK1, RBP95, CWH43, PET18, SYP1, PHO87, PER1, BUD23, ARE1, RSC6, CTR86, PWP2, YIH1, TAH1, HCM1, RAD18, SED4, RSA4, FUB1, TRX3,
TUP1, ABP1, FIG2, CDC50, OCA4, YCR099C, YCR101C, YCR102C, PAU3, ADH7, COS7, HXT15, YDL241W, YPD1, GYP7, MFG1, OST4, GCS1, SHS1, WHI4, GDH2, NOP6, SHR3, UGA4, HEM3,
TRM8, MGT1, SEC31, UFD2, RBS1, PPH22, MRX19, AIT1, YDL177C, PAR32, SFA1, NRP1, CDC36, STE7, RPC53, NOP14, YDL144C, CRD1, BPL1, RPO21, SCM3, YDL129W, HNT1, SNA4, HEM25,

Systematic name: YEL009C
Product: amino acid starvation-responsive transcription factor GCN4
